Corpus callosum
Organism: Homo sapiens
Source: UniProt tissue, tissue

Members (58):
1. AAAS, ANP32A, ATN1, ATXN2, CDNF, CGNL1, CLDND1, CNTN4, CNTN5, CNTN6, DIP2B, DMTF1, DNAJB6, DNAJC6, DSCAML1, ECEL1, EZR, FTSJ1, GPR85, GPRC5B, GRIN2C, GRM3, HCN1, HSD17B6, IL1RAPL1, KCNMB1, KCNMB4, KCNQ2, MFRP, MIR9-1HG, MTUS1, MYH14, NFATC1, NPY2R, NRCAM, PAQR6, PATE2, PCDH11X, PCDH11Y, PLD3, PLXNB3, PORCN, PUM1, PUM2, RNF11, RXFP3, RYR3, S1PR5, SALL1, SATB2
2. SLC25A27, SLC39A6, SNCG, SRR, TMEFF2, TREM2, TYROBP, WDR81